Category: Class V-like SAM-binding methyltransferase
Organism: Homo sapiens
Source: UniProt family, family

Members (23):
EHMT1, NSD1, PRDM1, PRDM10, PRDM11, PRDM12, PRDM13, PRDM14, PRDM15, PRDM2, PRDM4, PRDM5, PRDM6, PRDM8, PRDM9, SETD1A, SETD1B, SETD9, SETDB2, SMYD1, SMYD2, SMYD4, SMYD5